Organism: Synechocystis sp. (strain ATCC 27184 / PCC 6803 / Kazusa)

Member: Glucosylglycerol-phosphate synthase, gene ggpS (sll1566), UniProt P74258, EC 2.4.1.213
  ADP-alpha-D-glucose + sn-glycerol 3-phosphate = 2-O-(alpha-D-glucopyranosyl)-sn-glycerol 3-phosphate + ADP + H(+) [RHEA:12881] PMID:9733686
  Location: Cytoplasm

Pathway: glucosylglycerol biosynthesis (glycan metabolism) in Synechocystis sp. (strain ATCC 27184 / PCC 6803 / Kazusa).
